MNXR175815: myristoyl-ACP hydrolase activity

Reaction: tetradecanoate (MNXM314) + ACP (MNXM740696) = O-(S-tetradecanoylpantetheine-4'-phosphoryl)-L-serine residue (MNXM728549) + H2O (WATER)
Not balanced or not checked.
Compounds:
- tetradecanoate (MNXM314; chebi:30807), C14H27O2, charge -1, SMILES CCCCCCCCCCCCCC(=O)[O-]
- ACP (MNXM740696; seedM:cpd11493)
- O-(S-tetradecanoylpantetheine-4'-phosphoryl)-L-serine residue (MNXM728549; chebi:78477), C28H51N3O9PS*2, charge -1, SMILES [*]N[C@@H](COP(=O)([O-])OCC(C)(C)[C@@H](O)C(=O)NCCC(=O)NCCSC(=O)CCCCCCCCCCCCC)C([*])=O
- H2O (WATER; mnx:WATER), H2O, charge 0, SMILES [H]O[H]
EC numbers: 3.1.2.14 (oleoyl-[acyl-carrier-protein] hydrolase)

The same reaction in each source database:
- ModelSEED rxn21082 (myristoyl-ACP hydrolase activity; RXN-10727.c; fatty-acyl-ACP hydrolase; fatty-acyl-ACP hydrolase (n-C14:0); myristoyl-[acyl-carrier protein] hydrolase activity; tetradecanoyl-ACP hydrolase activity; tetradecanoyl-[acyl-carrier-protein] hydrolase activity): H2O + Myristoyl-ACPs = H+ + Myristic acid + ACP
- ModelSEED rxn34721 (fatty-acyl-ACP hydrolase (n-C14:0); R_FA140ACPHi; fatty-acyl-ACP hydrolase; myristoyl-ACP hydrolase activity; myristoyl-[acyl-carrier protein] hydrolase activity; tetradecanoyl-ACP hydrolase activity; tetradecanoyl-[acyl-carrier-protein] hydrolase activity): H2O + Myristoyl-ACPs = H+ + Myristic acid + ACP
